# BPI/LBP/Plunc superfamily, BPI/LBP
Organism: Homo sapiens
Source: UniProt family, family

Members (9):
BPI, BPIFB2, BPIFB3, BPIFB4, BPIFB6, BPIFC, CETP, LBP, PLTP